# PTGES (Prostaglandin E synthase, O14684), Homo sapiens

Lipid metabolism enzyme curated in SwissLipids (SLP:000001631). Curated reactions: 2.

1. Prostaglandin H2 => Prostaglandin E2 (RHEA:12894)
2. 1 2-glyceryl-prostaglandin H2 => 1 2-glyceryl-prostaglandin E2 (RHEA:53325)